# 4-nitrophenyl phosphatase
KEGG ortholog K01101
EC: 3.1.3.41

[Reactions catalysed]
4-Nitrophenyl phosphate + H2O <=> 4-Nitrophenol + Orthophosphate (R03024)

[Pathways]
Aminobenzoate degradation (map00627)
Microbial metabolism in diverse environments (map01120)

[Functional classification]
Enzymes > 3. Hydrolases > 3.1  Acting on ester bonds > 3.1.3  Phosphoric-monoester hydrolases > 3.1.3.41  4-nitrophenylphosphatase

[Genes in model organisms]
Saccharomyces cerevisiae (budding yeast): PHO13
Schizosaccharomyces pombe (fission yeast): pho2

[Cross-references]
COG: COG0647
GO: 0003869

[References]
Kaneko Y et al. Molecular characterization of a specific p-nitrophenylphosphatase gene, PHO13, and its mapping by chromosome fragmentation in Saccharomyces cerevisiae. Mol Gen Genet 220:133-9 (1989) PMID:2558283
